G1/S-specific cyclin CLN2
KEGG ortholog K06650
Symbol: CLN2

## Pathways
MAPK signaling pathway - yeast (map04011)
Cell cycle - yeast (map04111)
Meiosis - yeast (map04113)

## Genes in model organisms
Saccharomyces cerevisiae (budding yeast): CLN2

## Cross-references
COG: COG5024

## References
Purnapatre K et al. The CLN3/SWI6/CLN2 pathway and SNF1 act sequentially to regulate meiotic initiation in Saccharomyces cerevisiae. Genes Cells 7:675-91 (2002) doi:10.1046/j.1365-2443.2002.00551.x
Bai L et al. Nucleosome-depleted regions in cell-cycle-regulated promoters ensure reliable gene expression in every cell cycle. Dev Cell 18:544-55 (2010) doi:10.1016/j.devcel.2010.02.007
